hmx1 (ZFIN:ZDB-GENE-080204-54)
GO-CAM causal activity model. Organism: Danio rerio.

Annotated activities:
- hmx1 acts causally upstream of or within camera-type eye development [mutant phenotype: PMID 18423520]
- hmx1 acts causally upstream of or within retina morphogenesis in camera-type eye [mutant phenotype: PMID 23068565]
- hmx1 acts causally upstream of or within retinal cone cell development [mutant phenotype: PMID 23068565]